Sphingosine kinase 2 (gene SPHK2, UniProt Q9NRA0, HMDBP01083, locus 19q13.2); also called SK 2, SPK 2

Organism: Homo sapiens
EC: 2.7.1.91
Location: Isoform 2:Lysosome membrane
General function: Involved in diacylglycerol kinase activity
Specific function: Catalyzes the phosphorylation of sphingosine to form sphingosine 1-phosphate (SPP), a lipid mediator with both intra- and extracellular functions. Also acts on D-erythro-dihydrosphingosine, D-erythro-sphingosine and L-threo-dihydrosphingosine. Binds phosphoinositides.
Domains: DAGK_cat (PF00781)

Reactions
reaction R02976 (experimental data)
reaction R01926 (experimental data)

Pathways
Calcium signaling pathway (map04020); Fabry disease (SMP00525); Fc gamma R-mediated phagocytosis (map04666); Gaucher Disease (SMP00349); Globoid Cell Leukodystrophy (SMP00348); Krabbe disease (SMP00526); Metachromatic Leukodystrophy (MLD) (SMP00347); sphingolipid metabolism; Starch and sucrose metabolism (map00500); Tuberculosis (map05152); VEGF signaling pathway (map04370)

Associated metabolites
Sphinganine 1-phosphate; Sphingosine 1-phosphate; Sphingosine; Sphinganine; Magnesium; Adenosine triphosphate; ADP

Gene Ontology
Biological process: blood vessel development; negative regulation of apoptotic process; brain development; cell proliferation; positive regulation of cell proliferation; small molecule metabolic process; protein kinase C-activating G-protein coupled receptor signaling pathway; sphinganine-1-phosphate biosynthetic process; sphingosine metabolic process; sphingolipid biosynthetic process
Cellular component: cytosol; lysosomal membrane; membrane
Function: kinase activity; transferase activity, transferring phosphorus-containing groups; transferase activity; catalytic activity; diacylglycerol kinase activity
Molecular function: sphinganine kinase activity; Ras GTPase binding; D-erythro-sphingosine kinase activity; diacylglycerol kinase activity; ATP binding
Process: signaling; activation of protein kinase c activity by g-protein coupled receptor protein signaling pathway; g-protein coupled receptor protein signaling pathway; cell surface receptor linked signaling pathway; signaling pathway

References
PMID 14702039, PMID 15489334, PMID 18691976, PMID 11230166, PMID 17897319, PMID 10751414, PMID 19168031